Ligand: FAP
Organism: Homo sapiens
Protein name: Prolyl endopeptidase FAP

Receptors in cell-cell communication lists:
NPR2 (Atrial natriuretic peptide receptor 2): listed by Cellinker (via LIANA), NicheNet v2
DPP4 (Dipeptidyl peptidase 4): listed by NicheNet v2